A KEGG reference pathway (all organisms)

## Interactions and regulation
  L-Noradrenaline activates ADRB1 and ADRB2.
  ADRB1 activates GNAS.
  GNAS activates ADCY1 group (ADCY1, ADCY2, ADCY3, ADCY4, ADCY5, ADCY6, ADCY7, ADCY8, ADCY9).
  ADCY1 group activates RAPGEF3/RAPGEF4.
  RAPGEF3/RAPGEF4 activates P38.
  ADRB2 activates GNAS and GNAI.
  GNAI activates ERK and PIK3CG/PIK3R5_6.
  PIK3CG/PIK3R5_6 activates AKT.
  L-Adrenaline activates ADRB1 and ADRB2.
  Isoproterenol activates ADRB1 and ADRB2.
  KCNK2 binds BVES/POPDC2/POPDC3.
  3',5'-Cyclic AMP activates PKA and BVES/POPDC2/POPDC3.
  PKA activates ATP1A/ATP1B/FXYD2, SLC9A1, KCNQ1/KCNE1, ATP2B, SLC8A, SCN5A group (SCN5A, SCN7A, SCN1B, SCN4B), CACNA1C group (CACNA1C, CACNA1D, CACNA1F, CACNA1S, CACNB1, CACNB2, CACNB3, CACNB4, CACNA2D1, CACNA2D2, CACNA2D3, CACNA2D4, CACNG1, CACNG2, CACNG3, CACNG4, CACNG5, CACNG6, CACNG7, CACNG8), RYR2, TNNI3, PLN, PPP1R1A and CREB1 group (CREB1, ATF2, ATF4, CREB3, CREB5, ATF6B) by phosphorylation.
  TNNI3 binds TPM1 group (TPM1, TPM2, TPM3, TPM4).
  TPM1 group binds ACTC1.
  ACTC1 binds MYH6_7 group (MYH6_7, MYL2, MYL3, MYL4).
  PLN binds ATP2A.
  PPP1R1A inhibits PPP1C.
  PPP1C activates PLN by dephosphorylation.
  PPP2C group (PPP2C, PPP2R1, PPP2R2, PPP2R3, PPP2R5) inhibits CACNA1C group and RYR2 by dephosphorylation.
  Calcium cation activates CALM and RYR2.
  CALM activates CAMK2.
  CAMK2 activates SCN5A group, CACNA1C group and RYR2 by phosphorylation.
  PPP1C inhibits CACNA1C group and RYR2 by dephosphorylation.
  Calcium cation binds TNNC1.
  TNNC1 binds TNNT2 and TNNI3.
  TNNT2 binds TNNI3.
  TNNT2 dissociates from ACTC1.
  PPP2C group inhibits PPP1R1A by dephosphorylation.
  CREM inhibits BCL2 and CREB1 group.
  L-Noradrenaline activates ADRA1A/ADRA1B/ADRA1D.
  ADRA1A/ADRA1B/ADRA1D activates GNAQ.
  GNAQ activates PLCB.
  PLCB activates Diacylglycerol and D-myo-Inositol 1,4,5-trisphosphate.
  Diacylglycerol activates PRKCA.
  PRKCA activates PPP1R1A by phosphorylation.
  PRKCA activates ERK.
  ERK activates RPS6KA5.
  RPS6KA5 activates CREB1 group by phosphorylation.
  L-Adrenaline activates ADRA1A/ADRA1B/ADRA1D.
  AGT activates AGTR1/AGTR2.
  AGTR1/AGTR2 activates GNAQ.
  PPP2C group inhibits TNNI3 by dephosphorylation.
  Calcium cation activates PRKCA.

## Orthologs on the map
  sodium/potassium-transporting ATPase subunit gamma (FXYD domain-containing ion transport regulator 2) (FXYD2, ATP1G1, K01538): human FXYD2
  sodium/potassium-transporting ATPase subunit alpha (ATP1A, K01539) [EC 7.2.2.13]: human ATP1A1, ATP1A2, ATP1A3, ATP1A4
  sodium/potassium-transporting ATPase subunit beta (ATP1B, CD298, K01540): human ATP1B4, ATP1B1, ATP1B2, ATP1B3
  apoptosis regulator Bcl-2 (BCL2, K02161): human BCL2
  calmodulin (CALM, K02183): human CALML6, CALML5, CALM1, CALM2, CALM3, CALML3, CALML4; budding yeast CMD1
  classical protein kinase C alpha type (PRKCA, K02677) [EC 2.7.11.13]: human PRKCA, PRKCB, PRKCG; budding yeast PKC1
  serine/threonine-protein phosphatase 2A regulatory subunit A (PPP2R1, K03456): human PPP2R1A, PPP2R1B; budding yeast TPD3
  adrenergic receptor alpha-1A (ADRA1A, K04135): human ADRA1A
  adrenergic receptor alpha-1B (ADRA1B, K04136): human ADRA1B
  adrenergic receptor alpha-1D (ADRA1D, K04137): human ADRA1D
  adrenergic receptor beta-1 (ADRB1, K04141): human ADRB1
  adrenergic receptor beta-2 (ADRB2, K04142): human ADRB2
  angiotensin II receptor type 1 (AGTR1, K04166): human AGTR1
  angiotensin II receptor type 2 (AGTR2, K04167): human AGTR2
  protein kinase A (PKA, K04345) [EC 2.7.11.11]: human PRKACA, PRKACB, PRKACG, PRKX; budding yeast TPK1, TPK3, TPK2
  Rap guanine nucleotide exchange factor 4 (RAPGEF4, EPAC2, K04351): human RAPGEF4
  serine/threonine-protein phosphatase 2A regulatory subunit B (PPP2R2, K04354): human PPP2R2A, PPP2R2B, PPP2R2C, PPP2R2D; budding yeast CDC55
  mitogen-activated protein kinase 1/3 (ERK, MAPK1_3, K04371) [EC 2.7.11.24]: human MAPK1, MAPK3; budding yeast FUS3, KSS1
  cyclic AMP-dependent transcription factor ATF-4 (ATF4, CREB2, K04374): human ATF4
  serine/threonine-protein phosphatase 2A catalytic subunit (PPP2C, K04382) [EC 3.1.3.16]: human PPP2CA, PPP2CB; budding yeast PPH21, PPH22
  p38 MAP kinase (P38, K04441) [EC 2.7.11.24]: human MAPK14, MAPK11, MAPK13, MAPK12; budding yeast HOG1
  ribosomal protein S6 kinase alpha-5 (RPS6KA5, MSK1, K04445) [EC 2.7.11.1]: human RPS6KA5
  cyclic AMP-dependent transcription factor ATF-2 (ATF2, CREBP1, K04450): human ATF2
  RAC serine/threonine-protein kinase (AKT, K04456) [EC 2.7.11.1]: human AKT3, AKT1, AKT2
  calcium/calmodulin-dependent protein kinase (CaM kinase) II (CAMK2, K04515) [EC 2.7.11.17]: human CAMK2A, CAMK2B, CAMK2D, CAMK2G
  guanine nucleotide-binding protein G(i) subunit alpha (GNAI, K04630): human GNAI1, GNAI2, GNAI3; budding yeast GPA2
  guanine nucleotide-binding protein G(s) subunit alpha (GNAS, K04632): human GNAS
  guanine nucleotide-binding protein G(q) subunit alpha (GNAQ, K04634): human GNAQ
  voltage-gated sodium channel type V alpha (SCN5A, NAV1.5, K04838): human SCN5A
  voltage-gated sodium channel type VII alpha (SCN7A, SCN6A, K04839): human SCN7A
  voltage-gated sodium channel type I beta (SCN1B, K04845): human SCN1B
  voltage-gated sodium channel type IV beta (SCN4B, K04848): human SCN4B
  voltage-dependent calcium channel L type alpha-1C (CACNA1C, CAV1.2, K04850): human CACNA1C
  voltage-dependent calcium channel L type alpha-1D (CACNA1D, CAV1.3, K04851): human CACNA1D
  voltage-dependent calcium channel L type alpha-1F (CACNA1F, CAV1.4, K04853): human CACNA1F
  voltage-dependent calcium channel L type alpha-1S (CACNA1S, CAV1.1, K04857): human CACNA1S
  voltage-dependent calcium channel alpha-2/delta-1 (CACNA2D1, K04858): human CACNA2D1
  voltage-dependent calcium channel alpha-2/delta-2 (CACNA2D2, K04859): human CACNA2D2
  voltage-dependent calcium channel alpha-2/delta-3 (CACNA2D3, K04860): human CACNA2D3
  voltage-dependent calcium channel alpha-2/delta-4 (CACNA2D4, K04861): human CACNA2D4
  voltage-dependent calcium channel beta-1 (CACNB1, K04862): human CACNB1
  voltage-dependent calcium channel beta-2 (CACNB2, K04863): human CACNB2
  voltage-dependent calcium channel beta-3 (CACNB3, K04864): human CACNB3
  voltage-dependent calcium channel beta-4 (CACNB4, K04865): human CACNB4
  voltage-dependent calcium channel gamma-1 (CACNG1, K04866): human CACNG1
  voltage-dependent calcium channel gamma-2 (CACNG2, K04867): human CACNG2
  voltage-dependent calcium channel gamma-3 (CACNG3, K04868): human CACNG3
  voltage-dependent calcium channel gamma-4 (CACNG4, K04869): human CACNG4
  voltage-dependent calcium channel gamma-5 (CACNG5, K04870): human CACNG5
  voltage-dependent calcium channel gamma-6 (CACNG6, K04871): human CACNG6
  voltage-dependent calcium channel gamma-7 (CACNG7, K04872): human CACNG7
  voltage-dependent calcium channel gamma-8 (CACNG8, K04873): human CACNG8
  potassium voltage-gated channel Isk-related subfamily E member 1 (KCNE1, K04894): human KCNE1B, KCNE1
  potassium channel subfamily K member 2 (KCNK2, K2P2.1, K04913): human KCNK2
  potassium voltage-gated channel KQT-like subfamily member 1 (KCNQ1, KV7.1, K04926): human KCNQ1
  ryanodine receptor 2 (RYR2, K04962): human RYR2
  solute carrier family 9 (sodium/hydrogen exchanger), member 1 (SLC9A1, NHE1, K05742): human SLC9A1
  solute carrier family 8 (sodium/calcium exchanger) (SLC8A, NCX, K05849): human SLC8A2, SLC8A1, SLC8A3
  P-type Ca2+ transporter type 2B (ATP2B, K05850) [EC 7.2.2.10]: human ATP2B1, ATP2B2, ATP2B3, ATP2B4
  phospholamban (PLN, K05852): human PLN
  P-type Ca2+ transporter type 2A (ATP2A, K05853) [EC 7.2.2.10]: human ATP2A1, ATP2A2, ATP2A3
  phosphatidylinositol phospholipase C, beta (PLCB, K05858) [EC 3.1.4.11]: human PLCB1, PLCB2, PLCB3, PLCB4
  troponin C, slow skeletal and cardiac muscles (TNNC1, K05865): human TNNC1
  cyclic AMP-responsive element-binding protein 1 (CREB1, K05870): human CREB1
  serine/threonine-protein phosphatase PP1 catalytic subunit (PPP1C, K06269) [EC 3.1.3.16]: human PPP1CA, PPP1CB, PPP1CC; budding yeast PPZ2, GLC7, PPZ1, PPQ1
  Rap guanine nucleotide exchange factor 3 (RAPGEF3, EPAC1, K08014): human RAPGEF3
  adenylate cyclase 1 (ADCY1, K08041) [EC 4.6.1.1]: human ADCY1
  adenylate cyclase 2 (ADCY2, K08042) [EC 4.6.1.1]: human ADCY2
  adenylate cyclase 3 (ADCY3, K08043) [EC 4.6.1.1]: human ADCY3
  adenylate cyclase 4 (ADCY4, K08044) [EC 4.6.1.1]: human ADCY4
  adenylate cyclase 5 (ADCY5, K08045) [EC 4.6.1.1]: human ADCY5
  adenylate cyclase 6 (ADCY6, K08046) [EC 4.6.1.1]: human ADCY6
  adenylate cyclase 7 (ADCY7, K08047) [EC 4.6.1.1]: human ADCY7
  adenylate cyclase 8 (ADCY8, K08048) [EC 4.6.1.1]: human ADCY8
  adenylate cyclase 9 (ADCY9, K08049) [EC 4.6.1.1]: human ADCY9
  protein phosphatase 1 regulatory subunit 1A (PPP1R1A, K08050): human PPP1R1A
  cyclic AMP-responsive element-binding protein 5 (CREB5, CREBPA, K09047): human CREB5
  cyclic AMP-responsive element-binding protein 3 (CREB3, K09048): human CREB3, CREB3L4, CREB3L2, CREB3L3, CREB3L1
  cyclic AMP-dependent transcription factor ATF-6 beta (ATF6B, CREBL1, K09049): human ATF6B
  cAMP response element modulator (CREM, K09052): human CREM
  tropomyosin 3 (TPM3, K09290): human TPM3
  angiotensinogen (AGT, SERPINA8, K09821): human AGT
  myosin regulatory light chain 2 (MYL2, K10351): human MYL2
  tropomyosin 1 (TPM1, K10373): human TPM1
  tropomyosin 2 (TPM2, K10374): human TPM2
  tropomyosin 4 (TPM4, K10375): human TPM4
  serine/threonine-protein phosphatase 2A regulatory subunit B'' (PPP2R3, K11583): human PPP2R3B, PPP2R3C, PPP2R3A
  serine/threonine-protein phosphatase 2A regulatory subunit B' (PPP2R5, K11584): human PPP2R5A, PPP2R5B, PPP2R5C, PPP2R5D, PPP2R5E; budding yeast RTS1
  troponin I, cardiac muscle (TNNI3, K12044): human TNNI3
  troponin T, cardiac muscle (TNNT2, K12045): human TNNT2
  actin, alpha cardiac muscle (ACTC1, K12314): human ACTC1
  myosin light chain 3 (MYL3, K12749): human MYL3
  myosin light chain 4 (MYL4, K12750): human MYL4
  myosin heavy chain 6/7 (MYH6_7, K17751): human MYH6, MYH7
  blood vessel epicardial substance (BVES, POPDC1, K21108): human POPDC1
  phosphatidylinositol-4,5-bisphosphate 3-kinase catalytic subunit gamma (PIK3CG, K21289) [EC 2.7.1.153]: human PIK3CG
  phosphoinositide-3-kinase regulatory subunit 5/6 (PIK3R5_6, K21290): human PIK3R6, PIK3R5
  popeye domain-containing protein 2 (POPDC2, K26206): human POPDC2
  popeye domain-containing protein 3 (POPDC3, K26207): human POPDC3

## Compounds
  Calcium cation (C00076)
  H+ (C00080)
  Diacylglycerol (C00165)
  Potassium cation (C00238)
  L-Noradrenaline (C00547)
  3',5'-Cyclic AMP (C00575)
  L-Adrenaline (C00788)
  D-myo-Inositol 1,4,5-trisphosphate (C01245)
  Sodium cation (C01330)
  Isoproterenol (C07056)

The pathway described above: Adrenergic signaling in cardiomyocytes
KEGG reference pathway map04261
Class: Organismal Systems > Circulatory system

Cardiac myocytes express at least six subtypes of adrenergic receptor (AR) which include three subtypes of beta-AR (beta-1, beta-2, beta-3) and three subtypes of the alpha-1-AR (alpha-1A, alpha-1B, and alpha-1C). In the human heart the beta-1-AR is the pre- dominate receptor. Acute sympathetic stimulation of cardiac beta-1-ARs induces positive inotropic and chronotropic effects, the most effective mechanism to acutely increase output of the heart, by coupling to Gs, formation of cAMP by adenylyl cyclase (AC), and PKA- dependent phosphorylation of various target proteins (e.g., ryanodine receptor [RyR]; phospholamban [PLB], troponin I [TnI], and the L-type Ca2+ channel [LTCC]). Chronic beta-1-AR stimulation is detrimental and induces cardiomyocyte hypertrophy and apoptosis. beta-2-AR coupled to Gs exerts a proapoptotic action as well as beta-1-AR, while beta-2-AR coupled to Gi exerts an antiapoptotic action.

## Network elements (human)
  EP/NE-ADRB-cAMP signaling pathway (N01345)
  EP/NE-ADRB-PI3K signaling pathway (N01347)

## Related pathways
  Calcium signaling pathway (map04020)
  PI3K-Akt signaling pathway (map04151)
  Cardiac muscle contraction (map04260)

## Cross-references
  GO: 0001997

## References
  Grimm M and Brown JH. Beta-adrenergic receptor signaling in the heart: role of CaMKII. J Mol Cell Cardiol 48:322-30 (2010) doi:10.1016/j.yjmcc.2009.10.016
  Yang JH and Saucerman JJ. Computational models reduce complexity and accelerate insight into cardiac signaling networks. Circ Res 108:85-97 (2011) doi:10.1161/CIRCRESAHA.110.223602
  Schaub MC et al. Integration of calcium with the signaling network in cardiac myocytes. J Mol Cell Cardiol 41:183-214 (2006) doi:10.1016/j.yjmcc.2006.04.005
  Taggart P et al. Anger, emotion, and arrhythmias: from brain to heart. Front Physiol 2:67 (2011) doi:10.3389/fphys.2011.00067
  Bers DM. Calcium cycling and signaling in cardiac myocytes. Annu Rev Physiol 70:23-49 (2008) doi:10.1146/annurev.physiol.70.113006.100455
  Soltis AR and Saucerman JJ. Synergy between CaMKII substrates and beta-adrenergic signaling in regulation of cardiac myocyte Ca(2+) handling. Biophys J 99:2038-47 (2010) doi:10.1016/j.bpj.2010.08.016
  Wallukat G. The beta-adrenergic receptors. Herz 27:683-90 (2002) doi:10.1007/s00059-002-2434-z
  Xiao RP. Beta-adrenergic signaling in the heart: dual coupling of the beta2-adrenergic receptor to G(s) and G(i) proteins. Sci STKE 2001:re15 (2001) doi:10.1126/stke.2001.104.re15
  Xiao RP et al. Recent advances in cardiac beta(2)-adrenergic signal transduction. Circ Res 85:1092-100 (1999) doi:10.1161/01.RES.85.11.1092
  Zheng M et al. Emerging concepts and therapeutic implications of beta-adrenergic receptor subtype signaling. Pharmacol Ther 108:257-68 (2005) doi:10.1016/j.pharmthera.2005.04.006
  Kuzumoto M et al. Simulation analysis of intracellular Na+ and Cl- homeostasis during beta 1-adrenergic stimulation of cardiac myocyte. Prog Biophys Mol Biol 96:171-86 (2008) doi:10.1016/j.pbiomolbio.2007.07.005
  Bers DM. Cardiac excitation-contraction coupling. Nature 415:198-205 (2002) doi:10.1038/415198a
  Ho D et al. Modulation of beta-adrenergic receptor signaling in heart failure and longevity: targeting adenylyl cyclase type 5. Heart Fail Rev 15:495-512 (2010) doi:10.1007/s10741-010-9183-5
  Saucerman JJ and McCulloch AD. Mechanistic systems models of cell signaling networks: a case study of myocyte adrenergic regulation. Prog Biophys Mol Biol 85:261-78 (2004) doi:10.1016/j.pbiomolbio.2004.01.005
  Yano M et al. Altered intracellular Ca2+ handling in heart failure. J Clin Invest 115:556-64 (2005) doi:10.1172/JCI24159
  Wehrens XH and Marks AR. Novel therapeutic approaches for heart failure by normalizing calcium cycling. Nat Rev Drug Discov 3:565-73 (2004) doi:10.1038/nrd1440
  Triposkiadis F et al. The sympathetic nervous system in heart failure physiology, pathophysiology, and clinical implications. J Am Coll Cardiol 54:1747-62 (2009) doi:10.1016/j.jacc.2009.05.015
  Barry SP et al. Molecular regulation of cardiac hypertrophy. Int J Biochem Cell Biol 40:2023-39 (2008) doi:10.1016/j.biocel.2008.02.020
  PubMed ids linked to this entry: 10571541, 11604549, 11805843, 12439640, 15142747, 15232578, 15765137, 15979723, 16765984, 17826821, 17988210, 18407781, 19874988, 19883653, 20658186, 20923637, 21212391, 22022314
